Proteasomal Pup-dependent pathway in Acidothermus cellulolyticus (strain ATCC 43068 / DSM 8971 / 11B)

Class: Protein degradation

Member: Proteasome-associated ATPase, gene arc (Acel_1184), UniProt A0LU46
  Function: ATPase which is responsible for recognizing, binding, unfolding and translocation of pupylated proteins into the bacterial 20S proteasome core particle. May be essential for opening the gate of the 20S proteasome via an interaction with its C-terminus, thereby allowing substrate entry and access to the site of proteolysis. Thus, the C-termini of the proteasomal ATPase may function like a 'key in a lock' to induce gate opening and therefore regulate proteolysis.
  Evidence for the pathway: by sequence model
Member: Depupylase, gene dop (Acel_1186), UniProt A0LU48, EC 3.4.-.-
  Cofactors: ATP
  Function: Displays depupylase (DPUP) activity, removing conjugated Pup from target proteins; is thus involved in the recycling of Pup and may function similarly to deubiquitinases (DUBs) in eukaryotes to prevent or promote proteasomal degradation of certain proteins. Is also able to catalyze the deamidation of the C-terminal glutamine to glutamate in a variant of the prokaryotic ubiquitin-like protein Pup; however, since Pup from A.cellulolyticus possesses a C-terminal glutamate, this deamidase activity may be of no significance in vivo.
Member: Pup--protein ligase, gene pafA (Acel_1191), UniProt A0LU53, EC 6.3.1.19
  ATP + [prokaryotic ubiquitin-like protein]-L-glutamate + [protein]-L-lysine = ADP + phosphate + N(6)-([prokaryotic ubiquitin-like protein]-gamma-L-glutamyl)-[protein]-L-lysine.
  Function: Catalyzes the covalent attachment of the prokaryotic ubiquitin-like protein modifier Pup to the proteasomal substrate proteins, thereby targeting them for proteasomal degradation. This tagging system is termed pupylation. The ligation reaction involves the side-chain carboxylate of the C-terminal glutamate of Pup and the side-chain amino group of a substrate lysine.
  Evidence for the pathway: by sequence model
Member: Proteasome subunit alpha, gene prcA (Acel_1189), UniProt A0LU51
  Regulation: The formation of the proteasomal ATPase ARC-20S proteasome complex, likely via the docking of the C-termini of ARC into the intersubunit pockets in the alpha-rings, may trigger opening of the gate for substrate entry. Interconversion between the open-gate and close-gate conformations leads to a dynamic regulation of the 20S proteasome proteolysis activity.
  Location: Cytoplasm
  Function: Component of the proteasome core, a large protease complex with broad specificity involved in protein degradation.
  Evidence for the pathway: by sequence model
Member: Proteasome subunit beta, gene prcB (Acel_1188), UniProt A0LU50, EC 3.4.25.1
  Cleavage of peptide bonds with very broad specificity.
  Regulation: The formation of the proteasomal ATPase ARC-20S proteasome complex, likely via the docking of the C-termini of ARC into the intersubunit pockets in the alpha-rings, may trigger opening of the gate for substrate entry. Interconversion between the open-gate and close-gate conformations leads to a dynamic regulation of the 20S proteasome proteolysis activity.
  Location: Cytoplasm
  Function: Component of the proteasome core, a large protease complex with broad specificity involved in protein degradation.
  Evidence for the pathway: by sequence model
Member: Prokaryotic ubiquitin-like protein Pup, gene pup (Acel_1187), UniProt A0LU49
  Function: Protein modifier that is covalently attached to lysine residues of substrate proteins, thereby targeting them for proteasomal degradation. The tagging system is termed pupylation.
  Evidence for the pathway: by sequence model
